Icam2
Organism: Mus musculus
Protein name: Intercellular adhesion molecule 2

Receptors in cell-cell communication lists:
Itgal (Integrin alpha-L): listed by Cain 2020, CellTalkDB, ConnectomeDB2025, NicheNet v1, OmniPath ligrecextra, Skelly 2018; inferred from the human pair; stimulation; PMID 2051027, 11353828, 15023143, 15728350
Itgam (Integrin alpha-M): listed by Cain 2020, CellTalkDB, ConnectomeDB2025, NicheNet v1, Skelly 2018; inferred from the human pair; PMID 7561061, 7744962, 10352278
Itgb2 (Integrin beta-2): listed by Cain 2020, CellTalkDB, ConnectomeDB2025, NicheNet v1, Skelly 2018; inferred from the human pair; PMID 11825565, 11353828, 15728350, 9786897
Itgal+Itgb2: listed by Baccin 2020, CellChatDB v2, LIANA mouse consensus; ICAM signalling; cell-cell contact; KEGG: mmu04514; membrane ligand; curators' verdict: correct; PMID 25720421
Itgam+Itgb2: listed by CellChatDB v2, LIANA mouse consensus; ICAM signalling; cell-cell contact; KEGG: mmu04514
Cd44 (CD44 antigen): listed by NicheNet v1; predicted
D3YYP8: listed by OmniPath ligrecextra; stimulation; PMID 15023143, 11353828, 9786897, 16189514
E9Q604: listed by OmniPath ligrecextra; PMID 10352278
Itgal+Itgb2l: listed by CellChatDB v2; ICAM signalling; cell-cell contact; KEGG: mmu04514
Itgam+Itgb2l: listed by CellChatDB v2; ICAM signalling; cell-cell contact; KEGG: mmu04514
Nrp1 (Neuropilin-1): listed by NicheNet v1; predicted
Q3U1U4: listed by OmniPath ligrecextra; PMID 10352278